Pathway: Maturity onset diabetes of the young - Homo sapiens (human)
KEGG pathway hsa04950
Organism: Homo sapiens (human) (Eukaryotes > Animals > Mammals > Primates)
Class: Human Diseases > Endocrine and metabolic disease

About 2-5% of type II diabetic patients suffer from a monogenic disease with autosomal dominant inheritance. This monogenic form of type II diabetes is called maturity onset diabetes of the young (MODY). We now know that MODY is caused by heterozygous mutations in at least five genes encoding transcription factors: HNF4alpha (MODY1), HNF1alpha (MODY3), PDX1 (MODY4), HNF1beta (MODY5) and NEUROD1 (MODY6). MODY2, which is so far the only subtype not related to a transcription factor, is caused by mutations in the glucokinase gene. Mutations of MODY transcription factor genes lead to abnormal expression of genes involved in pancreatic islet development and metabolism.

Interactions and regulation:
- Key: -> activation, -| inhibition, => induced expression, =| repressed expression, --- binding, -+- dissociation, ..> indirect effect, -/- lost interaction, ... state change.
- HHEX ..> PDX1
- PDX1 => NR5A2
- MNX1 ..> PDX1
- ONECUT1 => PDX1
- ONECUT1 => HNF1B; NEUROG3
- NEUROG3 => NKX2-2; PAX6; PAX4; NEUROD1
- NKX2-2 ..> NKX6-1
- HES1 -| NEUROG3
- FOXA2 => PDX1
- PDX1 => NKX6-1; HNF4A
- HNF4A => PKLR; SLC2A2
- MAFA => PDX1; INS
- PAX6 => PDX1; IAPP; GCK; INS
- HNF1A => HNF4A; HNF4G; FOXA3
- NKX2-2 => INS; GCK; IAPP
- NEUROD1 => INS; GCK; IAPP

Genes:
- BHLHA15 (168620): basic helix-loop-helix family member a15 [K08040]
- RFX6 (222546): regulatory factor X6 [K19521]
- NR5A2 (2494): nuclear receptor subfamily 5 group A member 2 [K08027]
- GCK (2645): glucokinase [K12407; EC 2.7.1.2]
- HHEX (3087): hematopoietically expressed homeobox [K08024]
- MNX1 (3110): motor neuron and pancreas homeobox 1 [K08025]
- FOXA2 (3170): forkhead box A2 [K08035]
- FOXA3 (3171): forkhead box A3 [K08038]
- HNF4A (3172): hepatocyte nuclear factor 4 alpha [K07292]
- HNF4G (3174): hepatocyte nuclear factor 4 gamma [K08037]
- ONECUT1 (3175): one cut homeobox 1 [K08026]
- HES1 (3280): hes family bHLH transcription factor 1 [K06054]
- IAPP (3375): islet amyloid polypeptide [K08039]
- INS (3630): insulin [K04526]
- PDX1 (3651): pancreatic and duodenal homeobox 1 [K07594]
- MAFA (389692): MAF bZIP transcription factor A [K07595]
- NEUROD1 (4760): neuronal differentiation 1 [K08033]
- NKX2-2 (4821): NK2 homeobox 2 [K08029]
- NKX6-1 (4825): NK6 homeobox 1 [K08030]
- NEUROG3 (50674): neurogenin 3 [K08028]
- PAX4 (5078): paired box 4 [K08032]
- PAX6 (5080): paired box 6 [K08031]
- PKLR (5313): pyruvate kinase L/R [K12406; EC 2.7.1.40]
- SLC2A2 (6514): solute carrier family 2 member 2 [K07593]
- HNF1A (6927): HNF1 homeobox A [K08036]
- HNF1B (6928): HNF1 homeobox B [K08034]

Diseases:
- Maturity onset diabetes of the young (MODY) (H00410)

Related pathways:
- Insulin signaling pathway; Type II diabetes mellitus

References:
- Servitja JM and Ferrer J. Transcriptional networks controlling pancreatic development and beta cell function. Diabetologia 47:597-613 (2004) doi:10.1007/s00125-004-1368-9
- Habener JF et al. Minireview: transcriptional regulation in pancreatic development. Endocrinology 146:1025-34 (2005) doi:10.1210/en.2004-1576
- Ashizawa S et al. PDX-1 and the pancreas. Pancreas 28:109-20 (2004) doi:10.1097/00006676-200403000-00001
- Yamagata K. Regulation of pancreatic beta-cell function by the HNF transcription network: lessons from maturity-onset diabetes of the young (MODY). Endocr J 50:491-9 (2003) doi:10.1507/endocrj.50.491
